Reaction: H(+) (MNXM1) [side 1] + ADP (MNXM40333) [side 1] + L-rhamnulose (MNXM731755) [side 1] + phosphate (MNXM9) [side 1] = ATP (MNXM3) [side 1] + L-rhamnulose (MNXM731755) [side 2] + H2O (WATER) [side 1]
Mass and charge balanced. Transport between compartments.
Compounds:
- H(+) (MNXM1; mnx:PROTON), H, charge 1, SMILES [H+]
- ADP (MNXM40333; chebi:456216), C10H12N5O10P2, charge -3, SMILES NC1=NC=NC2=C1N=CN2[C@@H]1O[C@H](COP(=O)([O-])OP(=O)([O-])[O-])[C@@H](O)[C@H]1O
- L-rhamnulose (MNXM731755; chebi:17897), C6H12O5, charge 0, SMILES C[C@H](O)[C@H](O)[C@@H](O)C(=O)CO
- phosphate (MNXM9; chebi:43474), HO4P, charge -2, SMILES [H]OP(=O)([O-])[O-]
- ATP (MNXM3; chebi:30616), C10H12N5O13P3, charge -4, SMILES NC1=NC=NC2=C1N=CN2[C@@H]1O[C@H](COP(=O)([O-])OP(=O)([O-])OP(=O)([O-])[O-])[C@@H](O)[C@H]1O
- H2O (WATER; mnx:WATER), H2O, charge 0, SMILES [H]O[H]

The same reaction in each source database:
- ModelSEED: H2O [inside] + ATP [inside] + L-Rhamnulose [outside] = ADP [inside] + Phosphate [inside] + H+ [inside] + L-Rhamnulose [inside]

Names: monosaccharide-transporting ATPase; 3.6.3.17-RXN.ce.metaexp.RHAMNULOSE_RHAMNULOSE; ATP phosphohydrolase (monosaccharide-importing)
EC numbers: 3.6.3.17 (Transferred entry: 7.5.2.8)
Source identifiers: ModelSEED rxn18475
MetaNetX MNXR174795
